Candidate Homo sapiens genes, from OCR of the figure and alias matching: CENPA, NFATC3, SPC25, NUF2, MYB, KIF2C, KIF11, NDC80, CDC45, IL6, RRM2, MCM10, UBE2C, LMNB1, APC, DLGAP5, LARP1B

Caption: The top network of regulated genes in human myoblasts infected with Ad-ANGPT2 viruses vs. cells infected with Ad-GFP viruses (control condition). This figure was created with the Ingenuity Pathway Analysis system. Upregulated genes are shown in red while downregulated genes are shown in green. Color intensity indicates the degree of change in gene expression. White nodes are genes whose expression was not significantly changed in cells infected with Ad-ANGPT2 viruses vs. Ad-GFP viruses. Arrows with plain lines indicate direction interactions, and arrows with interrupted lines represent indirect interactions. Top functions associated with this network include cell cycle, cellular assembly and organization, DNA replication, recombination and repair.
Paper: Expression and Functional Roles of Angiopoietin-2 in Skeletal Muscles. Mahroo Mofarrahi, et al. PLoS One. 2011;6(7):e22882. PMC3146511, F6
Pathway figure: Expression and Functional Roles of Angiopoietin-2 in Skeletal Muscles
